Regulator: leucine
Type: small molecule
Organism: Homo sapiens
Identifier: CHEBI:25017

Targets:
leucine (small molecule) up-regulates the quantity of AminoAcids (stimulus). PMID 29259120
leucine (small molecule) up-regulates the activity of Glutaminolysis (phenotype) (indirect). PMID 22749528
leucine (small molecule) up-regulates the activity of mTORC1 (complex) (indirect). PMID 22749528
leucine (small molecule) down-regulates the activity of SESN2 by chemical inhibition. PMID 26449471
leucine (small molecule) up-regulates the quantity of Leu-tRNA(Leu) (small molecule) as its precursor. PMID 28271488